# Arginine deiminase (gene ARCA, UniProt Q1JAR2, HMDBP12540); also called ADI, Arginine dihydrolase, AD

Organism: Streptococcus pyogenes MGAS2096
EC: 3.5.3.6

## Associated metabolites
Carbamoyl

## Pathways
Arginine biosynthesis (map00220); Biosynthesis of secondary metabolites (map01110); L-arginine degradation via ADI pathway

## Gene Ontology
Biological process: arginine catabolic process to ornithine
Cellular component: cytoplasm
Molecular function: arginine deiminase activity

## References
PMID 16636287